Pathway figure: Intra/extra NAD interconnections and NAD-metabolizing enzymes
Paper: NAMPT and NAPRT: Two Metabolic Enzymes With Key Roles in Inflammation. Valentina Audrito, et al. Front Oncol. 2020;10:358. PMC7096376, F1
Automatic matches of the figure's words to Homo sapiens gene names (unchecked): CD38, SAMD9L, ENPP1, NAMPT

Caption: Intra/extra NAD interconnections and NAD-metabolizing enzymes. Schematic representation of the network of NAD-metabolizing cell surface and intracellular enzymes and their products. Several NAD precursors derived from diet can be internalized to generate iNAD, via NBE activities, to support energy metabolism, signaling, and other biological processes through the activities of intracellular NAD-consuming enzymes (PARPs and Sirtuins). These enzymes release Nam that, in turn, via NAMPT-dependent salvage pathway, support NAD production. Once in the extracellular space because of secretion/leakage, via Cx43, or because of direct extracellular synthesis from precursors (not confirmed), eNAD can function by binding purinergic receptors (P2Y, P2X), an event that leads to intracellular signaling and inflammatory conditions. Alternatively, eNAD can also be metabolized by a series of ecto-enzymes of the cell surface (CD38/CD157, ARTs, CD73, ENPP1) generating different metabolites (cADPR, ADPR, and NAADP) involved mainly in Ca2+-signaling. The end product of the reaction, adenosine, can modify signal transduction by acting on P1 purinergic receptors, generally leading to immunosuppression. In the square brackets are indicated the range of iNAD [200–500 μM] or eNAD [100–500 nM]. Trp, tryptophan; Nam, nicotinamide; NR, nicotinamide riboside; Na, nicotinic acid; NBEs, NAD-biosynthetic enzymes; NAMPT, nicotinamide phosphoribosyltransferase; ARTs, mono adenosine diphosphate (ADP)-ribose transferases; PARPs, poly ADP-ribose polymerases; Cx43, connexin 43; ADPR, ADP ribose; cADPR, cyclic ADP ribose; NAADP, nicotinic acid adenine dinucleotide phosphate; NMN, nicotinamide mononucleotide; ADO, adenosine; ENPP1, ectonucleotide pyrophosphatase/phosphodiesterases.
